Regulon: AFT1 regulon (part 2 of 2)
Species: Saccharomyces cerevisiae S288c
Database: YEASTRACT+
Systematic name: YGL071W
Product: DNA-binding transcription factor AFT1
Targets: 2072 genes: 420 with DNA binding evidence, 1779 with expression evidence, 127 with both
Sign: positive means that the factor raises the gene's expression

lacZ - wt vs TF mutant (indirect evidence; Pujol-Carrion 2021, PMID 33549702). Strain CML128. Condition: SD medium Fe depleted. Genes positively regulated (1):
FET3

lacZ - wt vs TF mutant (indirect evidence; Pujol-Carrion 2021, PMID 33549702). Strain CML128. Condition: SD medium Fe repleted (10mM, 6h). Genes positively regulated (1):
FET3

RT-PCR - wt vs TF overexpression (indirect evidence; Jordá 2021, PMID 34829190). Strain BY4741. Condition: SC medium. Genes positively regulated (3):
FTR1, ARN2, FET3

RT-PCR - wt vs TF overexpression (indirect evidence; Jordá 2021, PMID 34829190). Strain BY4741. Condition: SC medium with  100 microM BPS for 9 h (Iron Deficiency). Genes positively regulated (3):
FTR1, ARN2, FET3

RT-PCR - wt vs TF GOF mutant (indirect evidence; PMID 35858543). Strain BY4741. Condition: YPD medium. Genes positively regulated (1):
TIS11

Beta-gal - wt vs TF mutant (indirect evidence; PMID 36674878). Strain W303. Condition: SC ethanol medium + BPS (iron deprivation). Genes positively regulated (2):
ADH2, YRO2

RT-PCR - wt vs TF GOF mutant (indirect evidence; PMID 36674878). Strain W303. Condition: SC ethanol medium + BPS (iron deprivation). Genes positively regulated (1):
ADH2

Beta-gal - wt vs TF mutant (indirect evidence; PMID 36674878). Strain W303. Condition: SC glucose medium + BPS (iron deprivation). Genes positively regulated (1):
YRO2

Northern blot - wt vs TF overexpression (indirect evidence; Yamaguchi-Iwai 1995, PMID 7720713). Strain S288c. Condition: cells grown with iron deprivation, expressing a constitutive AFT1 allele. Genes positively regulated (1):
FRE2

lacZ - wt vs TF overexpression (indirect evidence; Yamaguchi-Iwai 1995, PMID 7720713). Strain S288c. Condition: cells grown with iron deprivation, expressing a constitutive AFT1 allele. Genes positively regulated (2):
FRE1, FET3

Northern blot - wt vs TF overexpression (indirect evidence; Yamaguchi-Iwai 1996, PMID 8670839). Strain S288c. Condition: iron-starved medium. Genes positively regulated (1):
FTH1

Northern blot - wt vs TF overexpression (indirect evidence; Yamaguchi-Iwai 1996, PMID 8670839). Strain S288c. Condition: iron-repleted medium  (100mM Ferric ammonium sulfate). Genes positively regulated (2):
CCC2, FTR1

lacZ - wt vs TF overexpression (indirect evidence; Yamaguchi-Iwai 1996, PMID 8670839). Strain S288c. Condition: iron-starved medium. Genes positively regulated (1):
FET3

Northern blot - wt vs TF mutant (indirect evidence; Lin 1997, PMID 9083054). Strain S288c. Condition: YPD medium; mid-log phase. Genes positively regulated (1):
FET3

Northern blot - wt vs TF overexpression (indirect evidence; Lin 1997, PMID 9083054). Strain S288c. Condition: YPD medium; mid-log phase. Genes positively regulated (1):
ATX1

Microarray analysis - WT vs TF Deletion (indirect evidence; Pagani 2007, PMID 17630978). Strain BY4741. Condition: Grown in YPD to OD = 0.8 at 28°C. Centrifugation and resuspension in YPD supplemented with 5 mM ZnCl2 for periods of 30 and 60 min. Transcription factor gene deletion. Genes negatively regulated (100):
FLO9, TPS1, YPC1, OM14, SPO23, PHO89, MAL33, PAU24, GEX1, BUD3, YCP4, AAD3, GUD1, FMP45, RRI1, BSC1, GPM2, RAD28, XRS2, DIT2, GMC1, PAU2, YEL045C, GLC3, ERG28,
ARG56, YFL068W, PAU5, PAU11, HFM1, IME4, LEU1, ROM1, LSC2, SOL4, PAU12, YHL050C, HXT1, CTM1, MSH1, SSP1, YHR219W, PAU14, VTH1, CSS1, NDC80, QDR2, PAU1, ATG36, FMP33,
NCA3, MAD3, HUL4, BFA1, MNN14, OXP1, APE1, CUE2, GPX1, MRS4, BAS1, YLL065W, YCT1, SPO75, ERG3, XYL2, GAL2, GID11, TFS1, CST9, MSC1, ERG5, KAR5, NDE1, ALD2,
GCV2, CIK1, GAD1, AAD14, ALP1, YNL194C, RNH201, YNR064C, YNR065C, PAU6, BDS1, ATG34, IRC14, SIA1, DCS2, GEP3, YOR225W, FRE5, PAU21, RAD53, ATH1, MEP3, BDH2, PRX1, PRY1

Microarray analysis - WT vs TF Deletion (indirect evidence; Pagani 2007, PMID 17630978). Strain BY4741. Condition: Grown in YPD to OD = 0.8 at 28°C. Centrifugation and resuspension in fresh YPD for periods of 30 and 60 min. Transcription factor gene deletion. Genes positively regulated (220):
PHO3, PHO5, RPS6B, RPS9B, ENP1, SHM1, EFM2, KRR1, HIS4, RBP95, NOP6, NHP2, TRM8, RPL35A, SAS10, RPL35B, RPS16B, SYO1, LHP1, YDL038C, BSC1, RPS11A, KRS1, MAK21, RPS13,
RRP1, ARX1, LYS4, YDR341C, UTP5, HPT1, RPS17B, RPS18A, RPL37B, DLD3, SIT1, UTR2, SNU13, PMI40, NUG1, ALD5, KAP123, RPS26B, FTR1, DAK2, SEC53, RPL22B, COS12, ADE57, VRG4,
RPS26A, ARO2, RPL9A, RPL1B, PRP43, RPL28, LSG1, RPL7A, AFT1, RPL30, MSB2, RPS25A, YGR050C, ADE6, YGR079W, RPL11B, NOP7, PPT1, UTP8, ENP2, NSR1, YGR160W, TYS1, HGH1, CRH1,
SDA1, MES1, ZUO1, COS6, ARN2, ARN1, RPL8A, YHR020W, THR1, CIC1, SSZ1, DBP8, NMD3, RIX1, IMD2, FKH1, ACO2, RPS22A, CIS3, ALB1, MPP10, ILV3, RPA12, YJR071W, NNF1,
RPS4A, DPH2, EBP2, PIR1, RPC25, LTV1, PGM1, CWP2, RRP14, TEF4, TMA19, URA6, RPL14A, PRY2, RPS21A, RPF2, SRP40, RPL40B, RPL8B, CMS1, RLP24, TRX1, RPL22A, REA1, YPS3,
RPS31, DPH5, CBF5, RPL37A, NCW2, PWP1, NOP56, YEF3, DBP9, GSP1, EXG1, RPS25B, RPP0, ADE13, IMD3, CAR2, RPL6B, FPR4, LEU3, RPL6A, IMD4, RPS17A, ERB1, FET3, SNZ1,
ASC1, ADE17, RRB1, MSS11, GUA1, TAF9, RPL20A, YMR304C-A, SCW10, GAS1, FET4, RPL18B, PCL1, SSB2, IPI3, RPS3, YNL174W, MFA2, KRE33, DBP2, RPL9B, NOP2, RPL25, BRX1, UTP23,
SFM1, GLO4, RKI1, RPS7A, LEU9, SMP3, RPS30B, HIS3, RPL33B, DFR1, SRL1, YTM1, RRS1, MCH5, RPL20B, RPA43, RPS12, FIT2, FIT3, SAM4, DIM1, RPL1A, NIP7, SVS1, RPL5,
NOG1, RPS6A, RPL21B, RRP12, RPA135, GLN1, RPL43A, YPR044C, RPL11A, ECM1, ADE1, IMD1, PRS4, TOD6, URA7, POP8, MTR4, LYS20, LYS21, YLL044W

Microarray analysis - WT vs TF Deletion (indirect evidence; Pagani 2007, PMID 17630978). Strain BY4741. Condition: Grown in YPD to OD = 0.8 at 28°C. Centrifugation and resuspension in YPD supplemented with 5 mM ZnCl2 for periods of 30 and 60 min. Transcription factor gene deletion. Genes positively regulated (172):
PHO3, PHO5, FES1, RPS9B, PCS60, KRR1, APA1, CIT2, HSP30, THR4, NOP6, RPP1B, LHP1, RRP1, HSP42, HSP78, YDR341C, YPR1, UTP6, RMT2, DLD3, SIT1, SNU13, NUG1, YER034W,
SSA4, KAP123, DSE1, LCP5, FTR1, SEC53, RPL29, HXK2, ADE57, ARI1, RPL9A, PRP43, YGL039W, MSB2, RPS25A, GSC2, YGR050C, NOP7, BTN2, ENP2, GPC1, NSR1, RNR4, HGH1, CRH1,
ZPR1, RTA1, SDA1, ZUO1, COS6, ARN2, ARN1, AIM17, THR1, SLT2, SSZ1, NMD3, GND1, EGD2, SET5, CRG1, IMD2, PRM5, MET28, YVH1, LYS1, TOH1, CIS3, ROQ1, YJL118W,
RNR2, MPS3, NPA3, HOM6, PIR1, PGM1, CWP2, TEF4, MMO1, URA6, PRY2, SRP40, RNP1, HSP104, SSA2, CMS1, TRX1, RPL22A, APC9, YPS3, DPH5, NCW2, PWP1, HMX1, CPR6,
YLR217W, YEF3, GSP1, HRI1, RPS25B, RPP0, CSR1, PUN1, IMD3, CAR2, FPR4, ERO1, IMD4, ERB1, FET3, YMR084W, YMR085W, SNZ1, RRB1, GUA1, YMR304C-A, SCW10, GAS1, YMR316C-A, SSB2,
AAH1, KRE33, DBP2, NOP15, APJ1, SIS1, TRM11, BRX1, OPI10, YOL029C, CMK2, STI1, ARP8, PDR5, RPS28A, SRL1, YTM1, MCH5, YOR331C, FIT2, FIT3, YOR385W, DIM1, HSP82, BMS1,
NIP7, SVS1, ATG5, SSE1, YPL088W, EGD1, RRP12, YPR044C, SPE3, PIN3, DPM1, YAL004W, EFB1, IMD1, SSA3, TOD6, URA7, YBL028C, HSP26, MTR4, KAR2, LYS20

Microarray analysis - WT vs TF Deletion (indirect evidence; Pagani 2007, PMID 17630978). Strain BY4741. Condition: Grown in YPD to OD = 0.8 at 28°C. Centrifugation and resuspension in fresh YPD for periods of 30 and 60 min. Transcription factor gene deletion. Genes negatively regulated (181):
YBR096W, VID24, YBR116C, TKL2, TPS1, AGP2, ARA1, SSE2, YPC1, FTH1, OM14, VVS1, HAB1, MAL31, GLK1, YCP4, HSP30, ACL1, TVS1, HBT1, FMP45, RTN2, YDL124W, NPC2, NOP1,
KCS1, FMP16, TPS2, UPS3, PDR15, TSA2, HSP31, SDD1, YEL045C, CYC7, GLC3, PHM8, PIC2, SSA4, YER121W, SPI1, AQY3, YFL015C, HSP12, YFL012W, GSY1, HXK1, AMS1, GPG1, NSA1,
VPS73, PNC1, BIL2, STF2, NQM1, FMP48, ROM1, CTT1, YGR201C, MPC3, LSC2, SOL4, GND2, PXP3, SOD2, YSC84, YHR033W, CUP1-2, RTC3, HXT4, HXT1, HXT5, GRE3, AIM18, NDC80,
COX5B, YIL055C, GTT1, TPK1, YJL163C, FMP33, IRC9, YAK1, TPH3, CYR1, YJR096W, SOD1, YJR115W, NNR2, MCR1, APE1, MBR1, YKL091C, SFK1, UGP1, GPX1, DBP7, MRS4, YKR075C, ECM4,
UBP11, YBT1, VPS13, UBI4, SMF3, GID11, TFS1, GSY2, DCS1, YSH1, ATG39, FMP27, YML131W, MSC1, TSL1, RPM2, GLO1, VRL1, ERG5, ARA2, ISF1, YMR158W-B, ALD3, ALD2, PAI3,
SIP18, ICY1, GAD1, HOR7, YMR262W, YMR316C-A, PAU19, GOR1, NNR1, YNL195C, YNL194C, YGP1, MIC27, RNH201, IDH1, CIT1, PHM7, ATG34, ATG19, DDR2, CIN5, RGS2, GCY1, YOR121C, BAG7,
IRC14, IDH2, DCS2, GAC1, AIM41, YOR225W, YOR289W, COT1, ALD4, GRE1, UIP4, ISU1, YPL113C, LSP1, ATH1, NCE102, TDA6, GDB1, BDH2, BDH1, KTD1, PRX1, YBL029C-A, NTH2, UGA2,
YRO2, NRG2, HSP26, PRY1, UBX6, GIP2

Microarray analysis - wt vs TF mutant (indirect evidence; Pagani 2007, PMID 17630978). Strain BY4741. Condition: aft1DELTA versus wt:  Cells exposed to 5mM ZnCl2 for 60 minutes in YPD media. Genes negatively regulated (51):
PRP5, MAL32, VBA3, AGP1, GIT1, MPH2, HXT13, FAA2, YFL067W, AGP3, ZNF1, XRN1, CUL3, CAF130, TPO2, IMA1, MAL12, YHL049C, NDT80, FLO5, YHR218W, IMA3, HOP1, FLO11, DAL1,
IMA4, HXT9, SET4, GEA1, THI11, HXT16, RED1, ORC1, PRM1, YNL034W, FRE4, HXT17, PAU20, HXT11, FRE7, THI72, HSP33, HSP32, GUP2, OPT2, FLO1, FUI1, FUR4, ZAP1, IRC8,
YJL114W

Microarray analysis - WT vs TF Deletion (indirect evidence; Reimand 2010, PMID 20385592). Strain BY4741; S288C; R1158. Condition: Standard YPD conditions Dataset ewxtracted from The Longhorn Array Database (LAD). Transcription factor gene deletion. Genes positively regulated (555):
YBR089W, FES1, TPS1, OPY1, ATG42, ADH5, ARA1, ICS2, TYR1, SSE2, EHT1, GDT1, RPS9B, PGI1, LDH1, PCS60, OM14, ARC40, ISW1, YPT10, TSC10, YBR287W, CHA1, APA1, YCL041C,
YCL042W, GLK1, GRX1, HIS4, FUS1, MRPL32, YCP4, RVS161, SOL2, YDL241W, AIM6, TRM8, GGC1, NUS1, YFH1, GET3, SUB2, BDF2, NAT1, PRM7, ARP2, YDL023C, GPD1, ARO3, KRS1,
AIM7, TPS2, GRX3, BMH2, KIN1, SAC6, CTH1, YDR154C, HOM2, HSP42, SDH4, YDR209C, AHA1, HEM1, LYS4, SEC26, EXG2, RNH202, DPP1, SSD1, RSC3, CPR5, SWA2, TRR1, TRP4,
YPR1, VPS74, RVS167, RPT3, DFM1, YDR417C, PHO8, DLD3, SIT1, VMA8, RAD23, HYP2, PMI40, EDC2, ARB1, HOM3, HIS1, ALD5, YER079W, TRP2, MET6, SSA4, AVT6, FTR1, MYG1,
TMT1, SEC53, LPD1, MDJ1, VTC2, YFR006W, GSY1, MET10, VRG4, AIM14, INO80, ARO2, RPL9A, MRM2, SNF4, ARC1, HNM1, RPL7A, YGL072C, AFT1, RPT6, OCH1, PNC1, AGA2, KAP122,
LEU1, MCY1, UGA1, YGR025W, YGR026W, RPS25A, ORM1, PAC10, PIL1, DBF2, SHY1, ASN2, PHB1, LSB1, YGR137W, BTN2, RTS3, RNR4, TDH3, ZPR1, CRM1, PHB2, PUP2, COQ6, FOL2,
ZUO1, ARN2, SBP1, RPL8A, AIM17, APM2, LAG1, OSH7, ERG11, ARD1, YSC84, ARG4, DED81, PUT2, FSH1, COX6, CUP1-1, CUP1-2, PAN5, SSZ1, AHT1, PAL2, GRE3, CDC12, GGA2,
APE4, TOM71, YHS7, YCK1, CRP1, IMP3, GND1, RPN10, PPX1, BAT1, YHR214W, YHR214W-A, IMD2, UBP7, KGD1, AYR1, RPI1, PRM5, LYS12, SER33, MMF1, GVP36, BCY1, TIM44, BAR1,
PRI1, YIR016W, LYS1, HYR1, ACO2, ASG7, CIS3, LSM1, MTC1, ASF1, RNR2, YJL017W, YJR015W, ILV3, SSC1, TAH11, ANB1, CYC1, KCH1, CCT5, YJR087W, STE24, ENT3, MNS1, XPT1,
HOM6, BAT2, SAC1, ADD66, YKL153W, GPM1, MCR1, AVT3, RPT1, SDH3, TGL1, PGM1, OAC1, VPH2, CWP2, CWP1, CYT2, MDH1, YNK1, YKL066W, MMO1, PHD1, YKL036C, UGP1, URA6,
ATP7, MET14, VPS1, PRY2, MIC60, RPS21A, RPL8B, SDH2, HSP104, SSA2, DPS1, RTT109, AAT2, ADE16, NFG1, TRX1, MLO50, MEF1, ALT1, AHP1, HOG1, YPS3, APC2, CKI1, ACS2,
MAS1, SEC10, RPS31, UPS2, TOS4, MMR1, NCW2, NMT1, MSS51, CPR6, YLR217W, MSC3, CCC1, CDC42, YLR230W, RCK2, YLR257W, HSP60, DCS1, COQ11, GCD7, GSP1, YLR294C, HRI1, ACO1,
PEX30, NMA1, KAP95, BUD8, ILV5, IMD3, CNA1, CAR2, VMA6, FPR4, SST2, ERO1, TUB3, NDI1, VAN1, TSL1, ALO1, CFF1, CPR3, RPL6A, TCB3, DAK1, ERV41, RPS1B, IMD4,
AMD1, GLO1, YPT7, CLU1, YMR027W, EIS1, FET3, ARG7, ABF2, ADH3, AIP1, YMR099C, MUB1, LAF1, ILV2, HFD1, ASC1, ASI1, SIP5, FDO1, NDE1, EAR1, DDR48, YMR173W-A, MMT1,
HSC82, GYL1, CLN1, TOM40, GAS3, ORA1, PEP5, RNA1, BCH1, YHM2, TIF11, SCS7, DSK2, ATR2, YKU70, TDA1, LCB1, PRC1, ADH2, YMR304C-A, SCW10, GAS1, PRE5, YMR315W, DIA1,
YMR316C-A, FET4, YMR321C, ERR3, KRE1, VNX1, RFA2, SKP2, ZIM17, TOS6, PCL1, SEC21, MRPL10, HCH1, PDR17, ORC5, MRPL17, ADE12, CHS1, SRP1, RHO5, YNL170W, SKO1, YGP1, CPT1,
LEU4, RAS2, RPS7B, YNL092W, RPL9B, YDJ1, YNL058C, YNL057W, POR1, COX5A, COG5, SFB2, LAP2, HHT2, YNL011C, SIS1, CIT1, ALG12, SOL1, ARC35, AGA1, LYS9, FRE4, ENB1, PFK27,
HRP1, MDY2, MSH2, MPD2, ADH1, YOL057W, SPE2, PRE6, OPI10, MDM38, CMK2, YOL014W, CSI2, TIR4, RTS1, STI1, HIR2, YOR041C, CUE5, WHI2, TMC1, VHS3, CYT1, MSA1, CDC21,
TCB1, YVC1, PTC5, ECM3, LIP5, MCA1, BFR1, YOR199W, HIS3, YOR203W, RCN2, WTM1, MGE1, TRE2, HRK1, VPH1, MUM3, MBF1, FAA1, PRO2, YOR331C, VMA4, GDS1, SCP1, ALD4,
FIT2, YOR385W, SAM4, MDL2, THI21, CLN2, YPL247C, YPL245W, HSP82, RPL1A, RKM1, TPK2, ETL1, RPL7B, TRE1, SVS1, AIM44, ATG5, GIP3, HHO1, RNY1, IDI1, SSE1, GLR1, RPS6A,
YDC1, BRO1, RPS9A, RPL21B, GCR1, HTC1, TIM50, ALD6, SUR1, KTR6, DIG1, SVL3, PHO85, SWI1, LSP1, ULA1, SUT2, SPE3, TKL1, RPN7, KRE6, PMT2, SSA1, NUP60, RFA1,
UIP3, YAR064W, YAR075W, ATP1, MAP2, YBL077W, SHP1, SEC17, HEK2, FUS3, HTA2, HTB2, RCR1, ETR1, RFS1, YBR053C, MRX18, YBR071W, UBC4, TEC1, POL30, YJL068C, MPM1, TDH1, UBX6,
KAR2, YBR219C, CSH1, LYS20, LYS21

Microarray analysis - WT vs TF Deletion (indirect evidence; Reimand 2010, PMID 20385592). Strain BY4741; S288C; R1158. Condition: Standard YPD conditions Dataset ewxtracted from The Longhorn Array Database (LAD). Transcription factor gene deletion. Genes negatively regulated (183):
FTH1, PHO89, ATG22, BIK1, CIT2, YCR018C-A, PAU3, BRE4, GCV1, EMC10, YDR239C, YDR274C, TLD1, YDR340W, MOR1, TSA2, FIT1, YEL068C, HAT2, MAK10, NUG1, ERG28, ISD11, AST2, YFL063W,
ZNF1, LAM5, DCV1, SAP155, BNA6, OLE1, YGL039W, ERP6, ERG26, CAX4, SCM4, ERG25, YGR122C-A, FHN1, ECL1, YGR176W, ATF2, PCT1, YCH1, YHB1, MIC26, HXT1, YHR145C, YIL067C, YIL055C,
YIL014C-A, MGA2, YJL119C, YJL118W, APS2, CBF1, PXP2, TDA4, HMS2, DAN1, DAN4, THI11, APE1, HOT13, OSI1, YKL070W, DBP7, MRS4, YSR3, ECM4, PCK1, YEH1, SMF3, YLR036C, EMA19,
ERG3, ERG27, HCR1, YLR334C, YLR416C, YML131W, ATR1, ZDS2, SMA2, ERG5, MSS1, RCH1, ARA2, ARG80, YMR046W-A, AAC1, SNZ1, FOL3, ERG29, YMR158C-A, GCV2, SPG5, ERG2, YMR316C-B, YMR317W,
YNL337W, DDI2, SNO2, THI12, ABH1, YNL319W, ALP1, SLA2, NAR1, CYB5, EFM6, YNR071C, HXT17, PAU6, YOL162W, PAU20, YOL160W, HXT11, RRP40, YOL134C, YGK3, YOL118C, IZH4, ATG34, IZH2,
YOR019W, ATX2, YOR225W, ISU2, HER1, HES1, COT1, ATF1, FRE3, YOR389W, YPL278C, YPL277C, NIP7, PDH1, YPR002C-A, GCV3, YAR053W, ROX3, YBL070C, FUI1, YBR012C, PRY1, YDR034C-C, YDR098C-A, YDR210C-C,
YDR210W-A, YDR365W-A, YER138C, YER159C-A, YAR010C, YGR161C-C, YJR027W, YJR028W, YJR026W, YLR256W-A, YML040W, YMR045C, YNL284C-A, YNL054W-A, YOL103W-B, YOL103W-A, HXT12, YOR142W-B, YOR192C-A, YOR343W-B, YBL005W-A, YBR012W-A, YBR012W-B, YDR261W-A, YFL002W-B,
YGR161W-B, YLR410W-B, YML045W-A, YMR046C, YMR050C, YMR051C, YOR192C-B, YPR158W-B

Microarray analysis - WT vs TF Deletion (indirect evidence; Berthelet 2010, PMID 20439772). Strain YKB779. Condition: Grown in YPD at 30°C to OD600 of 0.4. Transcription factor gene deletion. Genes negatively regulated (465):
TIM12, YBR116C, AGP2, YSY6, NTC20, ERV15, THI2, RCF3, MIC12, MRPL37, SDH8, VBA2, PCA1, MAL33, MAL32, GEX1, VBA3, SPS22, GRX1, FRM2, PGS1, CIT2, POL4, PET18, MAK31,
ARE1, SSK22, TRX3, YCR102C, PAU3, RDS1, COS7, THI13, GUD1, GYP7, MFG1, YDL199C, YDL177C, UGX2, STF1, NDE2, MCH1, SLC1, MRP10, DIA3, GAL3, YDR010C, ATG31, CPP3, PST1,
EMC10, TGL2, UBC5, SED1, STN1, SPO71, TMN2, MTC5, CSN9, CRF1, RMD5, YDR262W, TLD1, MGP12, YFT2, SEM1, SDH6, ARO10, PKH1, SNA2, APA2, FIT1, YDR541C, YEL075C, YEL073C,
NPR2, PRB1, SDD1, POL5, YEL028W, NTF2, YER010C, TIR1, PHM8, YEN1, ISD11, CEM1, RRT13, YOS1, IES5, UBP5, SCC4, YER187W, YER188W, YFL065C, YFL064C, COS4, SNZ3, THI5, ALR2,
LAM5, FET5, PAU5, HSP12, WWM1, BNA6, COS12, YGL262W, YGL199C, CUP2, AMS1, LYS5, ROG1, MRM2, MET13, GPG1, ARO5, VPS73, LIF1, YGL088W, MPC1, PYC1, GEP7, SDS23, MPO1,
LEU1, CDH1, POP6, GSC2, ACB1, NQM1, SPR3, GID10, PDC6, VMA21, MEP1, FHN1, THI4, RTS3, PEX35, YCH1, RTA1, TOS2, MPC3, CPD1, GND2, YGR259C, SAY1, YGR266W, IMA1,
PAU12, COS8, PAU13, DFP4, VMR1, DUR3, YLF2, TIM10, SLT2, YHK8, FYV4, HXT1, HXT5, YHR112C, NDT80, WSS1, SPL2, YHR138C, SPS100, SPC97, CRG1, YHR214W-A, VTH1, CSS1, POT1,
MCM10, SSL2, OM45, QDR2, PRM5, SGA1, PRK1, AIM19, YIL067C, RNR3, YIL014C-A, TIR3, URM1, IST3, DAL1, DAL4, YPS6, PAU15, YIR042C, YIR044C, HXT9, YJL218W, MBB1, SET2, FMP33,
PIR5, HSP150, INO1, NCA3, PRM10, IME2, SET4, PET130, MPS3, COX16, SPC1, LSM8, HIT1, APS2, CBF1, NTA1, YAE1, OPI3, BNA2, ECM27, HMS2, DAN1, DAN4, THI11, SOR1,
PAU16, JEN1, STE3, PIR3, YKL162C, KDX1, RCN1, RPC25, YKL107W, APE1, SRX1, OSI1, DCW1, GPX1, HCS1, ARC19, GAP1, MRS4, YSR3, KTR2, ECM4, PCK1, GEX2, PAU18, AYT1,
MMP1, GTT2, YCT1, UBI4, YLL032C, KNS1, LOT6, UBR2, YLR030W, YLR031W, PAU23, OSW2, YPS3, YLR122C, YLR123C, GID11, YLR149C-A, YLR162W, HCR1, ATG38, SYM1, YLR252W, DCS1, RSO55, SPH1,
MID2, GAS2, CIS1, ORM2, STE11, BLS1, PUN1, YLR460C, PAU4, YLR462W, YML131W, COX14, AIM33, HUG1, CYB2, AIM32, CAT2, RAD52, USA1, UBX2, RAD33, TRM12, VRL1, CDC5, MIX17,
YMR013W-A, FMS1, RCH1, ARA2, FAR3, AAC1, SEN15, SNO1, SNZ1, SPG4, ADE17, PAI3, SIP18, ADD37, GCV2, YMR196W, ROT1, COA6, RCE1, ATR2, CAT8, FKS3, YMR317W, FET4, YMR320W,
SNO4, ERR3, COS1, SNO2, THI12, STB1, YNL285W, PRM1, TEX1, ATG2, SPS19, YNL195C, PGA1, MEP2, YNL134C, YNL092W, SNN1, TOM7, YNL046W, NCE103, HEF3, YNR014W, EGO4, YNR065C, YNR071C,
MAN2, YOL163W, YOL162W, PAU20, CSS3, HXT11, HPF1, GAS4, SMF1, MCH4, SKM1, NDJ1, IZH4, PHM7, ATG34, ATG19, ATP19, SDH5, THI20, CMK2, YSP3, YOR013W, DDL1, GLO4, TMC1,
YOR072W, YOR105W, ADE2, AFI1, BAG7, IDH2, PDR5, DCS2, GSP2, DED1, RCN2, HES1, MCH5, CIR2, ATF1, HSP33, ERR1, HSP32, YPL278C, YPL277C, PBI1, ENV7, NSL1, GRE1, AFT2,
PPT2, YPL113C, MGR2, YPL071C, MFM1, LCL1, SNF8, CIT3, PDH1, REC8, CMR3, YPR015C, TIF6, CSR2, TIP41, YPR077C, CLB2, ARR2, GDH3, ACS1, CYC3, FUN14, PAU7, YAT1, PAU9,
ATG8, MOH1, RRT1, ECM13, YBL029C-A, GAL1, EDS1, NRG2, YBR071W, YBR085C-A, NFT1, YKR104W, YCL012C, YFL041W-A, YHL009W-B, YHL048C-A, DPI8, LSO1, LLP1, TAR1, YLR154W-B, HSK3, YLR154C-H, GIP2, MIN3,
YNL277W-A, KSH1, MCO10, SPO24, YAL063C-A, MNC1, YJL077W-B, WIP1, CMI8, YGL194C-A, DPM2, YPR145C-A, YFR009W-A, YHR073W-A, YOR072W-A

Microarray analysis - WT vs TF Deletion (indirect evidence; Berthelet 2010, PMID 20439772). Strain YKB779. Condition: Grown in YPD at 30°C to OD600 of 0.4. Transcription factor gene deletion. Genes positively regulated (158):
PHO3, PHO5, LYS2, KTR3, PYC2, CTP1, FUS1, ILV6, RSC6, TUP1, GDH2, GGC1, PPH22, SAS10, YET3, ALT2, ARO1, MKC7, NVJ3, LYS4, SEC26, PHM6, SRP101, YPR1, RVS167,
SNF1, SIT1, EDC3, FCY21, GPP2, PTC2, PUP3, SPR6, SCS2, MYG1, AAD16, RET2, SRM1, NBP35, AFT1, PRM8, ERG25, ART5, PAC10, DBF2, PPT1, CRH1, ZPR1, DED81, ERC1,
PUT2, STE12, HXT4, TRA1, GGA2, FUR1, ECM14, YCK1, BAT1, IMD2, FKH1, SIM1, BAR1, PDR11, YIR043C, PHO90, LSB6, GPI14, TES1, MET5, HOM6, PMT4, COS9, PIR1, SDH1,
UGP1, MAE1, TFA1, URA6, PRY2, TPO1, DPS1, ERG3, IOC2, MMR1, GSP1, MET17, DIC1, BUD8, IKI3, TDA5, CAR2, SST2, PRE8, TUB1, SML1, SUR7, SPT5, FET3, MRPS17,
PFK2, YHM2, ZDS1, KRE1, MCK1, MDG1, SRV2, NST1, EOS1, NIS1, COX5A, PHO91, LYS9, FRE4, ENB1, FRE7, HRT1, RIB2, HTZ1, IZH2, LEU9, ABP140, NUD1, FRE3, FIT2,
FIT3, THI6, ISU1, GDE1, GCR1, TIM50, SVL3, VTC3, CTF19, SWI1, NHP6A, DPM1, PMT2, DEP1, NUP60, PRM9, YAR068W, PHO11, IMD1, URA7, IPP1, YPK3, CHS2, TEC1, YBR219C,
LYS20, YLR154W-F, YLR154C-G, YLR361C-A, AAP1, MEO1, MIN9, YBL039C-A

Microarray analysis - WT vs TF Deletion (indirect evidence; Berthelet 2010, PMID 20439772). Strain YKB779. Condition: Grown in YPD at 30°C to OD600 of 0.4  and benomyl was added to a final concentration of 20 μg/mL for 20 min. Transcription factor gene deletion. Genes negatively regulated (120):
TKL2, PAU24, COS2, ADY2, FMP45, RTN2, STF1, MIX14, CPP3, VTC5, CTA1, HXT7, HXT3, PDR15, CAD1, TSA2, EMI2, FIT1, PAU10, SDD1, PAU2, PIC2, RGI1, HXK1, COS12,
YGL262W, PAU11, POX1, COX4, YGL039W, ERG26, STF2, TWF1, THI4, ECL1, YGR153W, TDH3, YGR201C, RTA1, AZR1, GND2, CTR2, CSS1, OM45, SPO22, RGI2, VTH2, HXT9, TDA4, DAN1,
THI11, FAT3, NNR2, MCR1, TGL4, YLL056C, YCT1, PUF3, ADE16, ERG3, YPS1, TFS1, NEJ1, ACO1, CIS1, YLR460C, AIM33, SNO1, SNZ1, PGM2, SPG4, NDE1, ALD3, PAI3, SIP18,
YMR181C, YMR196W, ADH2, FKS3, SNO4, ERR3, THI12, ALP1, SPS19, IDP3, EGO4, IMA2, HPF1, ATG34, ATG19, YSP3, VAM3, BAG7, PTP2, SPR2, HES1, PDR10, HSP33, HSP32, FAS2,
UIP4, EEB1, LSP1, ATG11, NCE102, GPH1, GDB1, BDH2, FUN19, PAU9, RRT1, NTH2, NFT1, YDR316W-A, YFL041W-A, LSO1, YLR361C-A, GIP2, HXT12, YPR145C-A

Microarray analysis - WT vs TF Deletion (indirect evidence; Berthelet 2010, PMID 20439772). Strain YKB779. Condition: Grown in YPD at 30°C to OD600 of 0.4  and benomyl was added to a final concentration of 20 μg/mL for 20 min. Transcription factor gene deletion. Genes positively regulated (75):
TUP1, YDL177C, YDR042C, MET32, YDR341C, MOR1, CSS2, ZRT1, ARO8, MRF1, PRP43, RPL11B, COG2, YGR210C, ZPR1, RSM27, YHK8, FUR1, SOL3, YHR214W-A, PHO12, FLX1, LYS12, GPP1, DFG10,
RPS22A, MRPL49, MET3, NNF1, MET5, HOM6, CCE1, MET14, YLR126C, GRX8, ELO3, PFK2, SSB2, PSD1, PYP1, LST8, CLN2, AIM44, SUT2, HTS1, ERV2, TFB4, YMC1, FCY1, HOS1,
YPR071W, SRP54, LEC1, TMH18, GLD1, RPC40, DBF20, MRD1, YPR127W, SCD6, RRP9, NOC4, YPR146C, PIN3, JIP5, DPB2, ARR2, ECM1, SYN8, YAR068W, OLA1, SPO24, YHL006W-A, YHR069C-A, YPR170W-A
